Gabapentin Drug Metabolism Action Pathway (SMP0143426)

Organism: Homo sapiens
Category: Metabolite Pathway / Drug Action

Compounds and other labels in the diagram
Gabapentin